A KEGG ortholog group

## Reactions catalysed
2-Dehydro-3-deoxy-L-rhamnonate <=> (S)-Lactaldehyde + Pyruvate (R02261)

## Pathways
Fructose and mannose metabolism (map00051)
Metabolic pathways (map01100)
Microbial metabolism in diverse environments (map01120)

## Functional classification
Enzymes > 4. Lyases > 4.1  Carbon-carbon lyases > 4.1.2  Aldehyde-lyases > 4.1.2.53  2-keto-3-deoxy-L-rhamnonate aldolase

This ortholog is 2-dehydro-3-deoxy-L-rhamnonate aldolase.
KEGG ortholog K12660
Symbol: rhmA
EC: 4.1.2.53

## Genes in model organisms
Escherichia coli K-12 MG1655: yfaU

## Cross-references
COG: COG3836

## References
Rea D et al. Crystal structure and functional assignment of YfaU, a metal ion dependent class II aldolase from Escherichia coli K12. Biochemistry 47:9955-65 (2008) doi:10.1021/bi800943g
